MNXR121177: reaction in the MetaNetX namespace

Reaction: NADH (MNXM10) + 3 H(+) (MNXM1) + sulfite (MNXM726339) + a [DsrC protein]-dithiol (MNXM727374) = a [DsrC protein]-trisulfide (MNXM164437) + NAD(+) (MNXM8) + 3 H2O (WATER)
Mass and charge balanced.
EC numbers: 1.8.1.g

The same reaction in each source database:
- MetaCyc RXN-17803: a [DsrC protein]-trisulfide + 3 H2O + NAD+ <=> sulfite + a [DsrC protein]-dithiol + NADH + 3 H+
